Pathway figure: Protein Transnitrosylation Signaling Networks Contribute to Inflammaging and Neurodegenerative Disorders
Paper: Protein Transnitrosylation Signaling Networks Contribute to Inflammaging and Neurodegenerative Disorders. Tomohiro Nakamura, et al. Antioxid Redox Signal.  September 1, 2021;35(7):531-550. PMC8388249, F5

Caption: Schematic modeling of multiple transnitrosylation steps from Uch-L1 to Cdk5 to Drp1 in the pathogenesis of AD. In AD, oligomerized Aβ, other misfolded proteins, aging, and neuroinflammation can all increase intracellular NO• levels in neurons. The increase in NO• occurs via extrasynaptic (e)NMDAR-mediated nNOS activation in neurons and iNOS activation in glia cells. Excessive elevation of NO• causes aberrant mitochondrial fragmentation, resulting in bioenergetic compromise with consequent neuronal damage and synaptic loss. This loss of synapses contributes to cognitive decline in AD. The aberrant transnitrosylation pathway that triggers the loss of synapses involves transfer of NO+ from SNO-Uch-L1 to Cdk5 to Drp1. Accounting for the mitochondrial damage, the formation of SNO-Drp1 activates its GTPase activity and increases mitochondrial fragmentation. This multistep transnitrosylation cascade represents a non-canonical signaling pathway distinct from the known enzymatic functions of Uch-L1, Cdk5, and Drp1. Aβ, amyloid β; AD, Alzheimer's disease; Cdk, cyclin-dependent kinase; Drp1, dynamin-related protein 1; iNOS, inducible nitric oxide synthase; NMDAR, N-methyl-d-aspartate-type glutamate receptor; nNOS, neuronal nitric oxide synthase; NO•, nitric oxide; Uch-L1, ubiquitin carboxy-terminal hydrolase L1.
